COVID-19 and Rheumatoid Arthritis Crosstalk: Emerging Association, Therapeutic Options and Challenges
COVID-19 and Rheumatoid Arthritis Crosstalk: Emerging Association, Therapeutic Options and Challenges. Saikat Dewanjee, et al. Cells. 2021 Dec;10(12):3291. PMC8699554, F4

Macrophage-mediated pathway showing the mechanistic similarity between SARS-CoV-2 infection and RA. Schematic diagram showing the pro-inflammatory function of distinct macrophage subsets in the normal (left side) and SARS-CoV-2 infected (right side) alveolar tissue (A) and synovial tissue (B) of normal (left side) and RA patients (right side). The identity of distinct participating macrophage subsets is shown at the bottom. Arrows indicate the downstream cellular events; double-headed arrows represent the similarity in transcriptomic homology and regulatory activities. “+” indicates positive expression, and “-“ indicates negative expression. FABP4: fatty acid-binding protein 4; FCN1: ficolin-1; FOLR2: folate receptor beta; ICAM1: intercellular adhesion molecule 1; IFN: interferon; IL: interleukin; LYVE1: lymphatic vessel endothelial hyaluronan receptor 1; S100A12: S100 calcium-binding protein A12/calgranulin C; SPP1: secreted phosphoprotein 1/osteopontin; TAMR: TAM receptor; TREM2: triggering receptor expressed on myeloid cells 2.

Candidate Homo sapiens genes, from OCR of the figure and alias matching: BCL10, FABP4, TREM2, FCN1, SPP1, TH, FOLR2, ID2, S100A12, IL1B, ICAM1, CD48
